MNXR202967: reaction in the MetaNetX namespace

Reaction: L-histidine (MNXM1107769) + cholate (MNXM1371683) = L-histidocholate (MNXM1410631) + H2O (WATER)
Mass and charge balanced.
Compounds:
- L-histidine (MNXM1107769; chebi:57595), C6H9N3O2, charge 0, SMILES [NH3+][C@@H](CC1=CNC=N1)C(=O)[O-]
- cholate (MNXM1371683; chebi:29747), C24H39O5, charge -1, SMILES C[C@H](CCC(=O)[O-])[C@H]1CC[C@H]2[C@@H]3[C@H](O)C[C@@H]4C[C@H](O)CC[C@]4(C)[C@H]3C[C@H](O)[C@]12C
- L-histidocholate (MNXM1410631; chebi:229712), C30H46N3O6, charge -1, SMILES C[C@H](CCC(=O)N[C@@H](CC1=CNC=N1)C(=O)[O-])[C@H]1CC[C@H]2[C@@H]3[C@H](O)C[C@@H]4C[C@H](O)CC[C@]4(C)[C@H]3C[C@H](O)[C@]12C
- H2O (WATER; mnx:WATER), H2O, charge 0, SMILES [H]O[H]

The same reaction in each source database:
- Rhea 79099: cholate + L-histidine = L-histidocholate + H2O
